MPHOSPH10: pathway-derived functional interactions
Reactome functional interaction network. Organism: Homo sapiens.

- MPHOSPH10 is acted on by [activation, catalysis] EXOSC10, EXOSC5, MTREX, XRN2.
- MPHOSPH10 is acted on by [activation, same complex, shared input] FCF1, HEATR1, NOL11, NOL6, RPS14, RPS2, RPS6, RPS7, RPS9, RRP36, RRP7A, UTP15, UTP18, UTP4, WDR43, WDR75.
- MPHOSPH10 is acted on by [activation] BOP1, FTSJ3, NCL, NIP7, NOL12, RBM28, RPS11, RPS13, RPS15A, RPS16, RPS23, RPS24, RPS27, RPS27L, RPS28, RPS3A, RPS5, RPS8, RRP1.
- MPHOSPH10 is acted on by [catalysis] C1D, EXOSC1, EXOSC2, EXOSC3, EXOSC4, EXOSC6, EXOSC7, EXOSC8, EXOSC9, MPHOSPH6.
- MPHOSPH10 is functionally linked, without direction, to [same complex] BMS1, DCAF13, DDX47, DDX49, DDX52, DHX37, EMG1, FBL, IMP3, IMP4, KRR1, NOC4L, NOP14, NOP56, NOP58, PDCD11, PWP2, RCL1, RRP9, SNU13, TBL3, UTP11, UTP14A, UTP20, UTP25, UTP3, UTP6, WDR3, WDR36, WDR46.